A KEGG ortholog group

Functional classification:
KEGG Orthology (KO) > Brite Hierarchies > Protein families: signaling and cellular processes > Transporters
Transporters > Major facilitator superfamily (MFS) > Organic acid transporters > Anion:cation symporter (ACS) family

The ortholog described above: MFS transporter, ACS family, DAL5 transporter family protein
KEGG ortholog K08192
Symbol: DAL5

Genes in model organisms:
Saccharomyces cerevisiae (budding yeast): SEO1, VHT1, TNA1, SOA1, DAL5, YCT1, THI73, YOL163W
Schizosaccharomyces pombe (fission yeast): SPOM_SPCC757.13, dal51, SPOM_SPCPB1C11.03, dal52, SPOM_SPBC1683.12, SPOM_SPBPB10D8.01, SPOM_SPAC1039.04, SPOM_SPAC11D3.18C, tna1

Cross-references:
COG: COG0477
GO: 0015124 0015663 0033229
TC: 2.A.1.14

References:
Llorente B and Dujon B. Transcriptional regulation of the Saccharomyces cerevisiae DAL5 gene family and identification of the high affinity nicotinic acid permease TNA1 (YGR260w). FEBS Lett 475:237-41 (2000) doi:10.1016/s0014-5793(00)01698-7
